Organism: Cytophaga hutchinsonii (strain ATCC 33406 / DSM 1761 / CIP 103989 / NBRC 15051 / NCIMB 9469 / D465)

Sub-pathway: dimethylallyl diphosphate from (2E)-4-hydroxy-3-methylbutenyl diphosphate
Step 1 of 1: 4-hydroxy-3-methylbut-2-enyl diphosphate reductase, gene ispH (CHU_0087), UniProt Q11YY5, EC 1.17.7.4
  isopentenyl diphosphate + 2 oxidized [2Fe-2S]-[ferredoxin] + H2O = (2E)-4-hydroxy-3-methylbut-2-enyl diphosphate + 2 reduced [2Fe-2S]-[ferredoxin] + 2 H(+) [RHEA:24488]
  dimethylallyl diphosphate + 2 oxidized [2Fe-2S]-[ferredoxin] + H2O = (2E)-4-hydroxy-3-methylbut-2-enyl diphosphate + 2 reduced [2Fe-2S]-[ferredoxin] + 2 H(+) [RHEA:24825]
  Cofactors: [4Fe-4S] cluster
  Evidence for the pathway: by sequence model

Pathway: dimethylallyl diphosphate biosynthesis (isoprenoid biosynthesis) in Cytophaga hutchinsonii (strain ATCC 33406 / DSM 1761 / CIP 103989 / NBRC 15051 / NCIMB 9469 / D465).
